Pathway figure: Targeting Wnt signaling pathway by the latest technologies
Paper: A New Wave of Targeting ‘Undruggable’ Wnt Signaling for Cancer Therapy: Challenges and Opportunities. Woo-Jung Park, et al. Cells. 2023 Apr;12(8). PMC10136927, F3
Automatic matches of the figure's words to Homo sapiens gene names (unchecked): LGR5, FZD7, LRP5, LRP6, ZNRF3, RNF43, PTK7, APC, CTNNB1

Caption: Targeting Wnt signaling pathway by the latest technologies. β-catenin targeted PROTACs (xStAx-VHL) recruits E3 ligase to β-catenin, inducing the degradation of β-catenin using the ubiquitin–proteasome system. Additionally, the molecular glue of β-catenin and its E3 ligase β-TrCP, NRX-252114, enhances the β-catenin degradation. ADCs (LGR5-mc-vc-PAB-MMAE, LRG5-NMs818, and PF-06647020) targeting LGR5- or PTK7-expressing Wnt responder cells bind to the target cells and release a cytotoxic drug to induce the cell death. ASO (LNA-modified ASO, β-catenin targeting ASO) binds to the target region of RNA and suppresses expression.
